Glycerol degradation via glycerol kinase pathway in Marinobacter nauticus (strain ATCC 700491 / DSM 11845 / VT8) (Marinobacter aquaeolei)

Class: Polyol metabolism

Sub-pathway: sn-glycerol 3-phosphate from glycerol
Step 1 of 1: Glycerol kinase, gene glpK (Maqu_2319), UniProt A1U326, EC 2.7.1.30
  glycerol + ATP = sn-glycerol 3-phosphate + ADP + H(+) [RHEA:21644]
  Regulation: Inhibited by fructose 1,6-bisphosphate (FBP).
  Function: Key enzyme in the regulation of glycerol uptake and metabolism. Catalyzes the phosphorylation of glycerol to yield sn-glycerol 3-phosphate.
  Evidence for the pathway: by sequence model
